Reaction: UDP + GXGG-Xyloglucans = UDP-alpha-D-xylose + 1-4-beta-D-Glucan
Not balanced or not checked.
Compounds:
- UDP (MNXM1102128; chebi:58223), C9H11N2O12P2, charge -3, SMILES O=C1C=CN([C@@H]2O[C@H](COP(=O)([O-])OP(=O)([O-])[O-])[C@@H](O)[C@H]2O)C(=O)N1
- GXGG-Xyloglucans (MNXM727170; seedM:cpd27130), C29H48O25*2, charge 0, SMILES [*]O[C@@H]1O[C@H](CO)[C@@H](O[C@@H]2O[C@H](CO)[C@@H](O[C@@H]3O[C@H](CO[C@H]4OC[C@@H](O)[C@H](O)[C@H]4O)[C@@H](O[C@@H]4O[C@H](CO)[C@@H](O[*])[C@H](O)[C@H]4O)[C@H](O)[C@H]3O)[C@H](O)[C@H]2O)[C@H](O)[C@H]1O
- UDP-alpha-D-xylose (MNXM1363954; chebi:57632), C14H20N2O16P2, charge -2, SMILES O=C1C=CN([C@@H]2O[C@H](COP(=O)([O-])OP(=O)([O-])O[C@H]3OC[C@@H](O)[C@H](O)[C@H]3O)[C@@H](O)[C@H]2O)C(=O)N1
- 1-4-beta-D-Glucan (MNXM733744; seedM:cpd21756), C24H40O19*2, charge 0, SMILES [*][C@H]1[C@H](O)[C@@H](O)[C@H](O[C@H]2[C@H](O)[C@@H](O)[C@H](O[C@H]3[C@H](O)[C@@H](O)[C@H](O[C@H]4[C@H](O)[C@@H](O)[C@H]([*])O[C@@H]4CO)O[C@@H]3CO)O[C@@H]2CO)O[C@@H]1CO

The same reaction in each source database:
- ModelSEED: UDP-xylose + 1-4-beta-D-Glucan = UDP + GXGG-Xyloglucans

Names: xyloglucan 6-xylosyltransferase; RXN-9461.c; UDP-D-xylose:xyloglucan 1,6-alpha-D-xylosyltransferase; UDP-D-xylose:xyloglucan 6-alpha-D-xylosyltransferase; uridine diphosphoxylose-xyloglucan 6alpha-xylosyltransferase; xyloglucan 6-alpha-D-xylosyltransferase; RXN-9461.g
EC numbers: 2.4.2.39 (xyloglucan 6-xylosyltransferase)
Source identifiers: ModelSEED rxn25585, ModelSEED rxn25586
MetaNetX MNXR177473
